Seizure regulation enabled by gabrg2 Drer
GO-CAM causal activity model. Organism: Danio rerio.

Activities:
1. activity of gabrg2 [PMID 41193790]
   is causally upstream of or within swimming behavior [PMID 41193790]

Gene products: gabrg2